Organism: Homo sapiens
Source: OmniPath curated transcription factor targets (part 1 of 2)

Targets, with the resources that list them (939):
- A2ML1: ENCODE-distal
- ABCG1: DoRothEA, ENCODE-proximal, HOCOMOCO, JASPAR, PAZAR
- ABT1: DoRothEA, ENCODE-proximal, PAZAR
- ACAA1: ENCODE-proximal
- ACHE: ENCODE-proximal
- ACP5 (acid phosphatase 5, tartrate resistant): ARACNe-GTEx, CollecTRI, DoRothEA, ExTRI, RegNetwork, SIGNOR, TRED, TRRUST; PMID 11425859, 11481336, 14962802, 18063694
- ACSM3: ENCODE-distal
- ACSS2: ENCODE-distal
- ADAT3: ENCODE-proximal
- ADCK2: DoRothEA, ENCODE-proximal, PAZAR
- ADCY7 (adenylate cyclase 7): ARACNe-GTEx, DoRothEA, ENCODE-proximal, PAZAR, ReMap
- ADGRE5: ARACNe-GTEx, DoRothEA, ENCODE-proximal, PAZAR
- ADGRF1: ENCODE-distal
- ADGRF4: ENCODE-distal
- ADGRG5: ENCODE-proximal
- ADGRG6: DoRothEA, ENCODE-distal, PAZAR
- ADORA3: DoRothEA, ENCODE-proximal, PAZAR
- ADTRP: DoRothEA, ENCODE-distal, PAZAR
- AFAP1L2: ENCODE-distal
- AFF3: DoRothEA, ENCODE-proximal, ReMap
- AFMID: ENCODE-distal
- AFTPH (aftiphilin): DoRothEA, ENCODE-distal, HOCOMOCO, PAZAR
- AGFG2: DoRothEA, ENCODE-distal, PAZAR
- AGR2: ENCODE-distal
- AGR3 (anterior gradient 3, protein disulphide isomerase family member): ENCODE-distal
- AGT: ENCODE-distal
- AHNAK: ENCODE-proximal
- AHSG: ENCODE-distal
- AIF1L: ENCODE-proximal
- AKR1C1: ENCODE-distal
- AKR1C3: ENCODE-distal
- ALDH1A3: ENCODE-distal
- ALDH2: DoRothEA, ENCODE-proximal, PAZAR
- ALOX15 (arachidonate 15-lipoxygenase): CollecTRI, DoRothEA, ExTRI, TRRUST; PMID 16320347
- ALOX15B: ENCODE-distal
- ALOX5AP: ARACNe-GTEx, DoRothEA, ENCODE-proximal, HOCOMOCO, JASPAR, PAZAR
- ALS2CL: ENCODE-distal
- AMN: ENCODE-distal
- AMZ1: ENCODE-distal
- ANG: ENCODE-distal
- ANKRD13A: ENCODE-proximal
- ANKRD30BL (ankyrin repeat domain 30B like): ENCODE-proximal
- ANO1: ENCODE-distal
- ANXA3: ENCODE-distal
- ANXA8: ENCODE-distal
- ANXA8L1: ENCODE-distal
- AOC3: ENCODE-distal
- AP1B1: ARACNe-GTEx, DoRothEA, ENCODE-proximal, PAZAR
- AP2M1: DoRothEA, ENCODE-distal, PAZAR
- APBB1IP: ARACNe-GTEx, DoRothEA, ENCODE-distal, IntAct, PAZAR, ReMap
- APLP2: ENCODE-distal
- APOBEC3B: ENCODE-proximal
- APOBR: ARACNe-GTEx, DoRothEA, ENCODE-proximal, PAZAR
- APOH (apolipoprotein H): ENCODE-distal
- APP: DoRothEA, ENCODE-distal, PAZAR
- AQP3: ENCODE-distal
- AREG: ENCODE-distal
- ARHGAP24: DoRothEA, ENCODE-proximal, PAZAR, ReMap
- ARHGAP25: ARACNe-GTEx, DoRothEA, ENCODE-proximal, PAZAR, ReMap
- ARHGAP27: ENCODE-distal
- ARHGAP32: ENCODE-distal
- ARHGEF10L: DoRothEA, ENCODE-distal, ReMap
- ARHGEF2: DoRothEA, ENCODE-proximal, PAZAR
- ARPC1A: ENCODE-distal
- ARPC3 (actin related protein 2/3 complex subunit 3): ARACNe-GTEx, DoRothEA, ENCODE-proximal, PAZAR
- ASCL1: ENCODE-distal
- ASPHD2: ENCODE-proximal
- ASPSCR1: ENCODE-distal
- ATAD2B (ATPase family AAA domain containing 2B): DoRothEA, ENCODE-proximal, PAZAR
- ATG16L2: ENCODE-proximal
- ATP5MF: ENCODE-proximal
- ATP6V0D1: ARACNe-GTEx, DoRothEA, ENCODE-distal, JASPAR, PAZAR
- ATP8B1: ENCODE-distal
- ATPSCKMT: ENCODE-proximal
- AURKB: ENCODE-distal
- B2M: ARACNe-GTEx, DoRothEA, ENCODE-proximal, PAZAR, RegNetwork, TRED
- B3GNT5: ENCODE-distal
- BANK1: DoRothEA, ENCODE-proximal, PAZAR
- BBS10: DoRothEA, ENCODE-proximal, JASPAR, PAZAR
- BCAS1: ENCODE-distal
- BCAS4: ENCODE-distal
- BCL2A1: ARACNe-GTEx, DoRothEA, ENCODE-distal, ENCODE-proximal, HOCOMOCO, PAZAR
- BCL6: CollecTRI, DoRothEA, DoRothEA-A, GOA, HTRI, HTRIdb, ORegAnno, PAZAR, TRRUST; PMID 15892171, 19564417, 31000603
- BCLAF1: ENCODE-distal
- BCR (BCR activator of RhoGEF and GTPase): DoRothEA, ENCODE-proximal, PAZAR
- BHLHA15: ENCODE-proximal
- BIN2: ARACNe-GTEx, DoRothEA, ENCODE-distal, PAZAR
- BIRC2: ENCODE-proximal
- BIRC3: DoRothEA, ENCODE-proximal, PAZAR
- BLK: DoRothEA, ENCODE-proximal, PAZAR
- BLNK: CollecTRI, DoRothEA, ENCODE-distal, NTNU.Curated, PAZAR; PMID 22956576
- BMF: ENCODE-proximal
- BMP7: ENCODE-distal
- BMPR2: DoRothEA, ENCODE-proximal, PAZAR
- BNC1: ENCODE-distal
- BPI: CollecTRI, DoRothEA, DoRothEA-A, PAZAR, TFactS, TFe, TRRUST; PMID 14623259
- BRCA1: ENCODE-distal
- BTK: ARACNe-GTEx, CollecTRI, DoRothEA, ENCODE-proximal, ExTRI, HOCOMOCO, NTNU.Curated, PAZAR, RegNetwork, TFactS, TRED, TRRUST; PMID 10362515, 8562928, 8934542
- C16orf54: ENCODE-distal
- C19orf33: ENCODE-distal
- C1orf116: ENCODE-distal
- C3: ENCODE-distal
- C4orf33: ENCODE-proximal
- C6orf47: ENCODE-proximal
- CA12 (carbonic anhydrase 12): ENCODE-distal
- CA2 (carbonic anhydrase 2): ENCODE-distal
- CA5A: ENCODE-distal
- CAB39: DoRothEA, ENCODE-proximal, PAZAR
- CACNG4 (calcium voltage-gated channel auxiliary subunit gamma 4): ENCODE-distal
- CALCR: DoRothEA, ENCODE-distal, PAZAR
- CALML3: ENCODE-distal
- CALML5: ENCODE-distal
- CAP1: ARACNe-GTEx, DoRothEA, ENCODE-distal, PAZAR, ReMap
- CAPG: ENCODE-distal
- CAPNS2: ENCODE-distal
- CAPS: ENCODE-distal
- CASP14: ENCODE-distal
- CASP8: CollecTRI, DoRothEA, ENCODE-proximal, ExTRI, PAZAR; PMID 17565448
- CBY2 (chibby family member 2): ENCODE-proximal
- CCDC102A (coiled-coil domain containing 102A): ENCODE-proximal
- CCDC116: ENCODE-proximal
- CCDC137 (coiled-coil domain containing 137): DoRothEA, ENCODE-proximal, PAZAR
- CCK: CollecTRI, ENCODE-distal, ExTRI; PMID 8561897
- CCL14 (C-C motif chemokine ligand 14): ENCODE-distal
- CCL2: CollecTRI, CytReg, DoRothEA, ExTRI, GOA, TRRUST; PMID 17255531, 24429361
- CCL4: ARACNe-GTEx, DoRothEA, ENCODE-proximal, PAZAR
- CCL5 (C-C motif chemokine ligand 5): CollecTRI, CytReg, DoRothEA, ExTRI, RegNetwork, TRED, TRRUST; PMID 10760799, 16707500
- CCNK: ENCODE-distal
- CCR10 (C-C motif chemokine receptor 10): ENCODE-distal
- CCT5: DoRothEA, ENCODE-proximal, PAZAR
- CD14 (CD14 molecule): ARACNe-GTEx, CollecTRI, DoRothEA, ExTRI, KEGG, KEGG-MEDICUS, NTNU.Curated, PAZAR, SIGNOR, TFe; PMID 12393465, 18227805
- CD163: ARACNe-GTEx, CollecTRI, DoRothEA, PAZAR, RegNetwork, TRED, TRRUST; PMID 10725797
- CD19: DoRothEA, ENCODE-distal, PAZAR
- CD209: CollecTRI, ExTRI, GEREDB, PAZAR, TFactS; PMID 16051608, 19386588
- CD22: CollecTRI, DoRothEA, ENCODE-distal, HOCOMOCO, RegNetwork, TRED, TRRUST; PMID 15892171
- CD28: ENCODE-proximal
- CD300A: ARACNe-GTEx, DoRothEA, ENCODE-proximal, PAZAR
- CD33: ARACNe-GTEx, CollecTRI, DoRothEA, ENCODE-proximal, GEREDB, HOCOMOCO, PAZAR, RegNetwork, TRED; PMID 9734649
- CD36: DoRothEA, ENCODE-proximal, PAZAR
- CD37: ARACNe-GTEx, DoRothEA, ENCODE-distal, ENCODE-proximal, JASPAR, PAZAR
- CD38: ARACNe-GTEx, DoRothEA, ENCODE-proximal, PAZAR
- CD40: CollecTRI, DoRothEA, DoRothEA-A, ExTRI, PAZAR, RegNetwork, TFactS, TRED, TRRD, TRRUST; PMID 10823830, 11481336, 14962802, 19801646
- CD44: CollecTRI, DoRothEA, ENCODE-distal, ExTRI, PAZAR, ReMap; PMID 21320469
- CD5: ARACNe-GTEx, DoRothEA, ENCODE-proximal, PAZAR
- CD53: ARACNe-GTEx, DoRothEA, ENCODE-proximal, HOCOMOCO, PAZAR, RegNetwork, TRED
- CD59: DoRothEA, ENCODE-distal, PAZAR
- CD68: CollecTRI, DoRothEA, DoRothEA-A, ENCODE-proximal, ExTRI, GEREDB, PAZAR, RegNetwork, SIGNOR, TFactS, TRED, TRRUST; PMID 12676954, 9479000
- CD7: ENCODE-distal
- CD70 (CD70 molecule): ENCODE-distal
- CD74: ENCODE-proximal
- CD79A: ENCODE-distal
- CD79B: ENCODE-distal
- CD86: ARACNe-GTEx, CollecTRI, DoRothEA, ENCODE-proximal, ExTRI, HOCOMOCO, PAZAR, ReMap; PMID 21119111
- CDH1: CollecTRI, DoRothEA, ENCODE-distal, ExTRI, PAZAR; PMID 19423615, 22472882
- CDKL1: ENCODE-distal
- CEACAM1 (CEA cell adhesion molecule 1): ENCODE-distal
- CEACAM21: ENCODE-distal, ENCODE-proximal
- CEACAM5: ENCODE-distal
- CEACAM6: ENCODE-distal
- CEMIP: DoRothEA, ENCODE-distal, PAZAR
- CES1: ENCODE-distal
- CFAP251: ENCODE-proximal
- CFAP263: ENCODE-proximal
- CHD6 (chromodomain helicase DNA binding protein 6): ENCODE-distal
- CHD9: DoRothEA, ENCODE-proximal, PAZAR, ReMap
- CHI3L2: ENCODE-distal
- CHL1: ENCODE-distal
- CHRAC1: ENCODE-proximal
- CIDEB: ENCODE-distal
- CIITA: ARACNe-GTEx, CollecTRI, DoRothEA, ENCODE-distal, ENCODE-proximal, ExTRI, FANTOM4, PAZAR, RegNetwork, TRED; PMID 20363966, 22112519
- CLDN9: ENCODE-distal
- CLEC17A: ENCODE-distal, ENCODE-proximal
- CLEC4G: ARACNe-GTEx, CollecTRI, DoRothEA, ExTRI, TFe, TRRUST; PMID 19111020
- CLECL1: ENCODE-proximal
- CLIC1: ENCODE-proximal
- CLIP3: ENCODE-distal
- CLLU1: ENCODE-distal
- CLMB: ENCODE-distal
- CLMN: DoRothEA, ENCODE-proximal, PAZAR
- CLNK: ENCODE-distal, ENCODE-proximal
- CMKLR1: ARACNe-GTEx, DoRothEA, ENCODE-distal, PAZAR, ReMap
- CNFN: ENCODE-distal
- CNPY3: ARACNe-GTEx, DoRothEA, ENCODE-proximal, PAZAR
- COL9A2: DoRothEA, ENCODE-distal, PAZAR
- COMP: ENCODE-distal
- COMT: DoRothEA, ENCODE-proximal, PAZAR
- CORO1A: ARACNe-GTEx, DoRothEA, ENCODE-distal, HOCOMOCO, PAZAR
- CORO1C: DoRothEA, ENCODE-distal, PAZAR, ReMap
- CPED1: DoRothEA, ENCODE-proximal, PAZAR
- CPN2: ENCODE-distal
- CPNE5: ENCODE-distal
- CRCT1: ENCODE-distal
- CRTAM: DoRothEA, ENCODE-distal, PAZAR
- CRYBG1: DoRothEA, ENCODE-distal, PAZAR, ReMap
- CRYZL1 (crystallin zeta like 1): DoRothEA, ENCODE-distal, PAZAR
- CSF1: ARACNe-GTEx, CollecTRI, CytReg, DoRothEA, ExTRI, GEREDB, RegNetwork, TRED, TRRUST; PMID 10080908, 12130514, 25574134, 8622667, 9632776, 9988737
- CSF1R: ARACNe-GTEx, CollecTRI, DoRothEA, DoRothEA-A, ExTRI, KEGG, PAZAR, TFactS; PMID 17116688, 8264604, 8302571, 9506963
- CSF2: CollecTRI, DoRothEA, ENCODE-distal, ExTRI, TFe; PMID 7565736
- CSF2RA: ARACNe-GTEx, CollecTRI, DoRothEA, DoRothEA-A, GEREDB, KEGG, PAZAR, RegNetwork, TFactS, TRED, TRRUST; PMID 7565736
- CSF2RB (colony stimulating factor 2 receptor subunit beta): ARACNe-GTEx, CollecTRI, DoRothEA, ExTRI, PAZAR, TFactS; PMID 10453008, 9808557
- CSF3R: ARACNe-GTEx, CollecTRI, DoRothEA, DoRothEA-A, ExTRI, IntAct, KEGG, PAZAR, RegNetwork, TFactS, TRED, TRRUST; PMID 10453008, 20864248, 7964503, 8695841
- CSK: ARACNe-GTEx, DoRothEA, ENCODE-proximal, PAZAR
- CSNK2B: ENCODE-proximal
- CSTA: ENCODE-distal
- CTSB: ARACNe-GTEx, DoRothEA, ENCODE-proximal, PAZAR
- CTSG (cathepsin G): ARACNe-GTEx, CollecTRI, DoRothEA, DoRothEA-A, ExTRI, HOCOMOCO, JASPAR, ORegAnno, PAZAR, TRRUST; PMID 16019164
- CTSK: CollecTRI, DoRothEA, ExTRI, GOA, RegNetwork, TRED, TRRUST; PMID 15304486, 19288495
- CTSS: ARACNe-GTEx, CollecTRI, DoRothEA, DoRothEA-A, ENCODE-proximal, ExTRI, HOCOMOCO, JASPAR, PAZAR, TFactS, TRRUST; PMID 16365419
- CTSV (cathepsin V): ENCODE-distal
- CTSZ: ARACNe-GTEx, DoRothEA, ENCODE-proximal, PAZAR
- CXCL16: ENCODE-distal
- CXCR1: ARACNe-GTEx, CollecTRI, DoRothEA, ENCODE-distal, ExTRI, TFactS, TRRUST; PMID 9867862
- CXCR3: ENCODE-distal, ENCODE-proximal
- CYB561: ENCODE-distal
- CYB561A3: ENCODE-distal
- CYBB (cytochrome b-245 beta chain): ARACNe-GTEx, CollecTRI, DoRothEA, DoRothEA-A, ExTRI, HTRI, HTRIdb, PAZAR, ReMap, RegNetwork, TRED, TRRUST; PMID 10233904, 11241298, 11926990, 15618156, 9593745
- CYBC1: ENCODE-proximal
- CYP1B1: DoRothEA, ENCODE-distal, PAZAR
- CYTH4: ARACNe-GTEx, DoRothEA, ENCODE-proximal, PAZAR, ReMap
- DAPK2: CollecTRI, DoRothEA, ExTRI, PAZAR, TRRUST; PMID 24038216
- DAPP1 (dual adaptor of phosphotyrosine and 3-phosphoinositides 1): ARACNe-GTEx, DoRothEA, ENCODE-proximal, PAZAR
- DARS1: DoRothEA, ENCODE-distal, PAZAR
- DCAF11: ENCODE-distal
- DDAH2: DoRothEA, ENCODE-proximal, PAZAR
- DDX17: ENCODE-distal
- DEF8: ENCODE-proximal
- DEGS2: ENCODE-distal
- DELE1: DoRothEA, ENCODE-proximal, PAZAR
- DENND1C: ENCODE-distal
- DENND2D: ENCODE-distal
- DENND4B: DoRothEA, ENCODE-proximal, HOCOMOCO, PAZAR
- DEPDC5: ENCODE-proximal
- DGAT2: ENCODE-proximal
- DHCR24: ENCODE-distal
- DKK3: ENCODE-distal
- DLK1: ENCODE-distal
- DLK2: ENCODE-distal
- DMKN: ENCODE-distal
- DMRT2: ENCODE-distal
- DNAH1: ENCODE-proximal
- DNASE2: DoRothEA, ENCODE-proximal, JASPAR, PAZAR
- DNM1L: DoRothEA, ENCODE-proximal, PAZAR
- DOCK8: ENCODE-proximal
- DPEP1 (dipeptidase 1): ENCODE-distal
- DRAM2 (DNA damage regulated autophagy modulator 2): ENCODE-distal
- DSC1 (desmocollin 1): ENCODE-distal
- DSC2: DoRothEA, ENCODE-distal, PAZAR
- DSG1: ENCODE-distal
- DSG3: ENCODE-distal
- DUOX1: ENCODE-distal
- DUOXA1: ENCODE-distal
- DUSP5: DoRothEA, ENCODE-proximal, PAZAR
- DYNC1LI1 (dynein cytoplasmic 1 light intermediate chain 1): DoRothEA, ENCODE-proximal, PAZAR
- EBI3: ARACNe-GTEx, CollecTRI, CytReg, DoRothEA, ENCODE-distal, ExTRI, RegNetwork, TRED; PMID 15728491
- ECD: ENCODE-distal
- ECE1: DoRothEA, ENCODE-proximal, HOCOMOCO, PAZAR, ReMap
- EHF: ENCODE-distal
- EIF4A2: ENCODE-distal
- EIF4ENIF1: ENCODE-proximal
- EIPR1: DoRothEA, ENCODE-proximal, PAZAR
- ELANE: CollecTRI, DoRothEA, DoRothEA-A, ExTRI, GEREDB, HOCOMOCO, NTNU.Curated, PAZAR, RegNetwork, TRED, TRRUST; PMID 14732495, 16247445, 8756629, 9192779, 9689920
- ELF1: DoRothEA, ENCODE-proximal, PAZAR
- ELMO1: DoRothEA, ENCODE-proximal, HOCOMOCO, PAZAR, ReMap
- ELOVL1: ENCODE-proximal
- ELOVL2: ENCODE-distal
- EMP3: ARACNe-GTEx, DoRothEA, ENCODE-proximal, PAZAR
- ENTPD1 (ectonucleoside triphosphate diphosphohydrolase 1): DoRothEA, ENCODE-distal, ENCODE-proximal, PAZAR, ReMap
- ENTPD3: ENCODE-distal
- EPGN (epithelial mitogen): ENCODE-distal
- EPN1 (epsin 1): ENCODE-proximal
- EPO: ENCODE-distal
- EPS15L1: DoRothEA, ENCODE-distal, PAZAR
- ERAP2: CollecTRI, DoRothEA, GEREDB, PAZAR, TRRUST; PMID 15691326
- ERBB3: ENCODE-distal
- ERCC1: DoRothEA, ENCODE-distal, ENCODE-proximal, PAZAR
- ERP29: ENCODE-proximal
- ETFB: ENCODE-distal
- EVL: DoRothEA, ENCODE-distal, PAZAR
- EXPH5: ENCODE-distal
- FABP3: ENCODE-distal
- FAHD2B: ENCODE-distal
- FAM25C (family with sequence similarity 25 member C): ENCODE-distal
- FAM25G: ENCODE-distal
- FAM78A: ENCODE-proximal
- FANCA: DoRothEA, ENCODE-distal, PAZAR
- FAT1: ENCODE-distal
- FBXO34: DoRothEA, ENCODE-proximal, HOCOMOCO, PAZAR
- FBXW7: DoRothEA, ENCODE-distal, PAZAR
- FCER1A: CollecTRI, DoRothEA, ExTRI, PAZAR, Pavlidis2021, SIGNOR, TRRUST; PMID 11971001, 24639354
- FCER2 (Fc epsilon receptor II): CollecTRI, ENCODE-distal, ENCODE-proximal, GEREDB; PMID 21057087
- FCGR1A: ARACNe-GTEx, CollecTRI, DoRothEA, DoRothEA-A, ExTRI, KEGG, KEGG-MEDICUS, PAZAR, RegNetwork, SIGNOR, TFactS, TRED, TRRUST; PMID 10820245, 12130529, 12393465, 14734612, 15304324, 7869026, 8035786
- FERMT1 (FERM domain containing kindlin 1): ENCODE-distal
- FES: ARACNe-GTEx, CollecTRI, DoRothEA, DoRothEA-A, ExTRI, IntAct, PAZAR, RegNetwork, TRED, TRRUST; PMID 7624145, 8657143
- FFAR2: ENCODE-proximal
- FGD2: ARACNe-GTEx, DoRothEA, ENCODE-distal, ENCODE-proximal, HOCOMOCO, JASPAR, PAZAR
- FGFR3: CollecTRI, ENCODE-distal, ExTRI; PMID 22832356
- FHL1: DoRothEA, ENCODE-distal, PAZAR
- FIBCD1 (fibrinogen C domain containing 1): ENCODE-proximal
- FLG: ENCODE-distal
- FLI1: CollecTRI, DoRothEA, ExTRI, GEREDB, PAZAR, RegNetwork, SIGNOR, TFactS, TRED, TRRUST; PMID 10523830, 23056458, 9858537
- FMN1: ENCODE-distal
- FMO5: ENCODE-distal
- FNTA: DoRothEA, ENCODE-proximal, JASPAR, PAZAR
- FOLR3: ENCODE-distal
- FOXF1: ENCODE-distal
- FOXR1: ENCODE-proximal
- FREM2: ENCODE-distal
- FRMD6: ENCODE-distal
- FSD2: ENCODE-proximal
- FTL: ARACNe-GTEx, DoRothEA, ENCODE-proximal, IntAct
- FUT3: ENCODE-distal
- FUT6: DoRothEA, ENCODE-distal, HOCOMOCO, PAZAR
- FUT8: DoRothEA, ENCODE-distal, PAZAR
- FXYD1: ENCODE-distal
- FXYD3: ENCODE-distal
- FYN: DoRothEA, ENCODE-proximal, PAZAR, ReMap
- G6PC1: CollecTRI, ENCODE-distal, ExTRI; PMID 10960473
- GAS7: ARACNe-GTEx, DoRothEA, ENCODE-distal, PAZAR, ReMap
- GATA1: CollecTRI, DoRothEA, ExTRI, GEREDB, NTNU.Curated, RegNetwork, TRED, TRRUST; PMID 10411939, 11001896, 11023493, 14559995, 20304827
- GATA3: CollecTRI, ENCODE-distal, GEREDB; PMID 19843690
- GCLC: DoRothEA, ENCODE-distal, PAZAR
- GFI1: CollecTRI, ENCODE-distal, ExTRI, NTNU.Curated; PMID 20516218, 21297973
- GGTLC2: ENCODE-distal
- GJA4 (gap junction protein alpha 4): ENCODE-distal
- GJB3: ENCODE-distal
- GJB4: ENCODE-distal
- GJB5: ENCODE-distal
- GLDC: ENCODE-distal
- GLTPD2: ENCODE-distal
- GM2A: DoRothEA, ENCODE-proximal, PAZAR
- GNA15: ARACNe-GTEx, DoRothEA, ENCODE-distal, PAZAR
- GPANK1: DoRothEA, ENCODE-proximal, PAZAR
- GPR108: ENCODE-proximal
- GPR132: ENCODE-distal
- GPR15LG: ENCODE-distal
- GPR160: ENCODE-proximal
- GPR18: DoRothEA, ENCODE-distal, ENCODE-proximal, PAZAR
- GPR183: ENCODE-distal
- GPR55: ENCODE-distal
- GPR65: ARACNe-GTEx, DoRothEA, ENCODE-distal, PAZAR
- GPR68: DoRothEA, ENCODE-proximal, PAZAR
- GPR87: ENCODE-distal
- GPRC5C: ENCODE-distal
- GPX2: ENCODE-distal
- GRAMD1A: ENCODE-distal
- GRAP2: CollecTRI, ENCODE-distal, ExTRI; PMID 15936902
- GREB1: ENCODE-distal
- GRHL3: ENCODE-distal
- GSC: ENCODE-distal
- GSDMA: ENCODE-distal
- GSDMB: ENCODE-distal
- GSDMC: ENCODE-distal
- GSDMD: ENCODE-proximal
- GSDME: ENCODE-distal
- GSTP1: CollecTRI, ENCODE-proximal, ExTRI; PMID 22112519
- HAL: ENCODE-distal
- HAMP: ARACNe-GTEx, DoRothEA, ENCODE-distal, PAZAR
- HCAR2: ENCODE-distal
- HCK: ARACNe-GTEx, CollecTRI, DoRothEA, ExTRI, IntAct, PAZAR, TRRUST; PMID 21993313
- HCST: ENCODE-distal
- HEPACAM: ENCODE-distal
- HEPH: ENCODE-proximal
- HEPHL1: ENCODE-distal
- HERC1: DoRothEA, ENCODE-proximal, PAZAR, ReMap
- HERPUD1: DoRothEA, ENCODE-proximal, HOCOMOCO, JASPAR, PAZAR
- HIVEP2: DoRothEA, ENCODE-proximal, ReMap
- HLA-B: ENCODE-proximal
- HLA-DMA: ARACNe-GTEx, DoRothEA, ENCODE-distal, ENCODE-proximal, PAZAR
- HLA-DMB: ENCODE-distal, ENCODE-proximal
- HLA-DPA1 (major histocompatibility complex, class II, DP alpha 1): ENCODE-distal
- HLA-DPB1 (major histocompatibility complex, class II, DP beta 1): ENCODE-distal
- HLA-DQA1: ARACNe-GTEx, DoRothEA, ENCODE-distal, PAZAR
- HLA-DQA2: ENCODE-distal
- HLA-DQB1: CollecTRI, ENCODE-distal, GEREDB; PMID 7592651, 9442396
- HLA-DRA: ENCODE-distal
- HLA-DRB1: ENCODE-distal
- HLF: ENCODE-distal
- HMOX1: ARACNe-GTEx, DoRothEA, ENCODE-proximal, PAZAR
- HNF1B: ENCODE-proximal
- HNMT: ENCODE-distal
- HOXC5: ENCODE-distal
- HOXC6: ENCODE-distal
- HPN: ENCODE-distal
- HSH2D: ENCODE-distal
- HSPB6: ENCODE-distal
- HVCN1: ENCODE-distal
- HYCC1: ENCODE-distal
- ICAM3: ARACNe-GTEx, DoRothEA, ENCODE-distal, PAZAR
- ID3: DoRothEA, ENCODE-proximal, PAZAR
- IFIH1: ENCODE-proximal
- IFIT1: ENCODE-distal
- IFIT3 (interferon induced protein with tetratricopeptide repeats 3): CollecTRI, DoRothEA, DoRothEA-A, ExTRI, HTRI, HTRIdb, TRRUST; PMID 21176776
- IGFL1: ENCODE-distal
- IGFL3: ENCODE-distal
- IGFLR1: ENCODE-distal
- IGLL5: ENCODE-proximal
- IGSF1: ENCODE-distal
- IKBKE: ENCODE-proximal
- IL10: ARACNe-GTEx, CollecTRI, CytReg, DoRothEA, ExTRI, HTRI, HTRIdb; PMID 12424622, 18843277, 19592658, 20072143, 25567680
- IL12B: CollecTRI, CytReg, DoRothEA, ExTRI, RegNetwork, TRED, TRRUST; PMID 11254706, 11449355, 25567680
- IL12RB1: CollecTRI, ENCODE-distal, ExTRI; PMID 15345588
- IL13RA2: ENCODE-distal
- IL16: DoRothEA, ENCODE-distal, ENCODE-proximal, HOCOMOCO, PAZAR, ReMap
- IL18: ARACNe-GTEx, CollecTRI, CytReg, DoRothEA, ExTRI, TRRUST; PMID 10438937, 14991611
- IL1A: DoRothEA, ENCODE-distal, PAZAR
- IL1B: ARACNe-GTEx, CollecTRI, CytReg, DoRothEA, ENCODE-distal, ExTRI, JASPAR, PAZAR, RegNetwork, TFe, TRED, TRRUST; PMID 10328874, 10453013, 10490619, 10801783, 11359842, 11823535, 12061786, 16439360 and 9 more
- IL1R2: ENCODE-distal
- IL1RN: ARACNe-GTEx, CollecTRI, CytReg, DoRothEA, ENCODE-distal, ExTRI, RegNetwork, TFactS, TRED; PMID 12423202, 20032313, 9727052
- IL20RB: ENCODE-distal
- IL21R: DoRothEA, ENCODE-distal, ENCODE-proximal, PAZAR
- IL23R: ENCODE-distal
- IL2RG: ENCODE-distal
- IL36G: ENCODE-distal
- IL4I1: ENCODE-distal
- IL5: CollecTRI, DoRothEA, RegNetwork, TRED, TRRUST; PMID 19487701
- IL6R: DoRothEA, ENCODE-proximal, PAZAR
- INSIG2 (insulin induced gene 2): ENCODE-distal
- IPCEF1: DoRothEA, ENCODE-proximal, JASPAR, PAZAR, ReMap
- IQCE: ENCODE-distal
- IRAG2 (inositol 1,4,5-triphosphate receptor associated 2): DoRothEA, ENCODE-distal, ENCODE-proximal, PAZAR
- IRF2: ENCODE-distal
- IRF5: ARACNe-GTEx, DoRothEA, ENCODE-proximal, JASPAR, PAZAR
- IRF7: DoRothEA, ENCODE-proximal, HOCOMOCO, JASPAR, PAZAR
- IRX4: ENCODE-distal
- ISG20L2: DoRothEA, ENCODE-proximal, PAZAR
- ISM2: ENCODE-distal
- ITGA2B: CollecTRI, DoRothEA, ExTRI, GEREDB, HOCOMOCO, PAZAR, RegNetwork, TRED, TRRUST; PMID 9305885
- ITGA6: DoRothEA, ENCODE-distal, PAZAR
- ITGAL: ARACNe-GTEx, CollecTRI, DoRothEA, ENCODE-distal, ExTRI, PAZAR; PMID 9295016
- ITGAM: ARACNe-GTEx, CollecTRI, DoRothEA, DoRothEA-A, ExTRI, GEREDB, KEGG, KEGG-MEDICUS, PAZAR, RegNetwork, SIGNOR, TFactS, TRED, TRRUST; PMID 12393465, 15163413, 19502584, 19747912, 25005557, 8095266, 8955212, 9295016
- ITGAX: ARACNe-GTEx, CollecTRI, DoRothEA, ENCODE-distal, ExTRI, GEREDB, RegNetwork, TRED, TRRUST; PMID 19502584, 23284905, 7678251, 9250811, 9295016
- ITGB1BP1: ENCODE-distal
- ITGB2: ARACNe-GTEx, CollecTRI, DoRothEA, DoRothEA-A, ExTRI, PAZAR, RegNetwork, TFactS, TFe, TRED, TRRUST; PMID 10542290, 16735694, 7559529, 7846055, 8670251, 9295016, 9582348
- ITGB4: ENCODE-distal
- ITGB7: ENCODE-distal, ENCODE-proximal
- ITPR1: DoRothEA, ENCODE-distal, PAZAR, ReMap
- IVL: ENCODE-distal
- JCHAIN: CollecTRI, DoRothEA, DoRothEA-A, ExTRI, NTNU.Curated, PAZAR, RegNetwork, TFactS, TRED, TRRUST; PMID 19467243, 7609733, 8406004

Transcription factor: SPI1 (Spi-1 proto-oncogene)
